1-(9Z-octadecenoyl)-2-(9Z,12Z,15Z-octadecatrienoyl)-sn-glycero-3-phospho-(1'-myo-inositol) (cpd25179) in ModelSEED biochemistry

formula C45H78O13P, charge -1, mass 858.0; SMILES CC/C=C\C/C=C\C/C=C\CCCCCCCC(=O)O[C@H](COC(=O)CCCCCCC/C=C\CCCCCCCC)COP(=O)([O-])O[C@@H]1[C@H](O)[C@H](O)[C@@H](O)[C@H](O)[C@H]1O; InChIKey GOWNAKLKHNFBLL-WLDHIASMSA-M

Synonyms: 1-18:1-2-18:3-phosphatidylinositol; 18:1-18:3-PI

MetaCyc CPD-8329

Formed in:
- H2O [inside] + ATP [inside] + 1-(9Z-octadecenoyl)-2-(9Z,12Z,15Z-octadecatrienoyl)-sn-glycero-3-phospho-(1'-myo-inositol) [inside] => ADP [inside] + Phosphate [inside] + H+ [inside] + 1-(9Z-octadecenoyl)-2-(9Z,12Z,15Z-octadecatrienoyl)-sn-glycero-3-phospho-(1'-myo-inositol) [outside] (rxn18266, EC 3.6.3.1)